Text mining of the figure suggests these Homo sapiens genes: ACACB, ACACA, ADCY2, ADCY3, ADCY5, ADCY6, ADCY8, ADCY9, ADCY10, ADCY4, ADCY1, ADCY7, KLK15, SLC31A1, ZNF346, EBF1, MYC, ETF1

Caption: Categorization of genes belonging to jasmonate or ethylene biosynthesis or signalling transduction pathways. The genes in these pathways were assigned to different gene sets based on their responsiveness.
Paper: Ethylene mediates the branching of the jasmonate‐induced flavonoid biosynthesis pathway by suppressing anthocyanin biosynthesis in red Chinese pear fruits. Junbei Ni, et al. Plant Biotechnol J. 2020 May;18(5):1223-1240. PMC7152598, Figure 5
Pathway figure: Categorization of genes belonging to jasmonate or ethylene biosynthesis or signalling transduction pathways
